# Serine/threonine-protein kinase 12 (gene AURKB, UniProt Q7YRC6, BMDBP00513)

Organism: Bos taurus
Type: enzyme
EC: 2.7.11.1
General function: Involved in ATP binding
Specific function: Serine/threonine-protein kinase component of the chromosomal passenger complex (CPC), a complex that acts as a key regulator of mitosis. The CPC complex has essential functions at the centromere in ensuring correct chromosome alignment and segregation and is required for chromatin-induced microtubule stabilization and spindle assembly. Involved in the bipolar attachment of spindle microtubules to kinetochores and is a key regulator for the onset of cytokinesis during mitosis. Required for central/midzone spindle assembly and cleavage furrow formation. Key component of the cytokinesis checkpoint, a process required to delay abscission to prevent both premature resolution of intercellular chromosome bridges and accumulation of DNA damage: phosphorylates CHMP4C, leading to retain abscission-competent VPS4 (VPS4A and/or VPS4B) at the midbody ring until abscission checkpoint signaling is terminated at late cytokinesis. AURKB phosphorylates the CPC complex subunits BIRC5/survivin, CDCA8/borealin and INCENP. Phosphorylation of INCENP leads to increased AURKB activity. Other known AURKB substrates involved in centromeric functions and mitosis are CENPA, DES/desmin, GPAF, KIF2C, NSUN2, RACGAP1, SEPT1, VIM/vimentin, HASPIN and histone H3. A positive feedback loop involving HASPIN and AURKB contributes to localization of CPC to centromeres. Phosphorylation of VIM controls vimentin filament segregation in cytokinetic process, whereas histone H3 is phosphorylated at 'Ser-10' and 'Ser-28' during mitosis (H3S10ph and H3S28ph, respectively). AURKB is also required for kinetochore localization of BUB1 and SGO1. Phosphorylation of p53/TP53 negatively regulates its transcriptional activity. Key regulator of active promoters in resting B- and T-lymphocytes: acts by mediating phosphorylation of H3S28ph at active promoters in resting B-cells, inhibiting RNF2/RING1B-mediated ubiquitination of histone H2A and enhancing binding and activity of the USP16 deubiquitinase at transcribed genes (By similarity).

## Associated metabolites
Magnesium; ADP